Pathway: N(7)-methylguanine-tRNA biosynthesis
Organism: Streptococcus pyogenes serotype M3 (strain SSI-1)

Class: tRNA modification

Member: tRNA (guanine-N(7)-)-methyltransferase, gene trmB (SPs0367), UniProt P0DG19, EC 2.1.1.33
  guanosine(46) in tRNA + S-adenosyl-L-methionine = N(7)-methylguanosine(46) in tRNA + S-adenosyl-L-homocysteine [RHEA:42708]
  Evidence for the pathway: by sequence model
